# Peroxisome proliferator-activated receptor alpha (gene PPARA, UniProt Q07869, HMDBP02209, locus 22q12-q13.1|22q13.31); also called Nuclear receptor subfamily 1 group C member 1, PPAR-alpha

Organism: Homo sapiens
Type: enzyme
Location: Nucleus
General function: Involved in DNA binding
Specific function: Ligand-activated transcription factor. Key regulator of lipid metabolism. Activated by the endogenous ligand 1-palmitoyl- 2-oleoyl-sn-glycerol-3-phosphocholine (16:0/18:1-GPC). Activated by oleylethanolamide, a naturally occurring lipid that regulates satiety. Receptor for peroxisome proliferators such as hypolipidemic drugs and fatty acids. Once activated by a ligand, the receptor binds to promoter elements of target genes. Regulates the peroxisomal beta-oxidation pathway of fatty acids. Functions as transcription activator for the acyl-CoA oxidase gene
Domains: Hormone_recep (PF00104), zf-C4 (PF00105)

## Associated metabolites
Simvastatin; Atorvastatin; Palmityl-CoA; Heptadecanoyl CoA; Stearoyl-CoA; Eicosanoyl-CoA; Acetyl-CoA; Propionyl-CoA; Butyryl-CoA; Pentanoyl-CoA; Heptanoyl-CoA; Octanoyl-CoA; Nonanoyl-CoA; Decanoyl-CoA (n-C10:0CoA); Undecanoyl-CoA; Lauroyl-CoA; Tetracosanoyl-CoA; Crotonoyl-CoA; Glutaconyl-CoA; trans-2-Hexenoyl-CoA; (2E)-Octenoyl-CoA; (2E)-Decenoyl-CoA; (2E)-Tetradecenoyl-CoA; 3Z-dodecenoyl-CoA; (2E)-Dodecenoyl-CoA; Isobutyryl-CoA; 2-Methylhexanoyl-CoA; Isovaleryl-CoA; Pristanoyl-CoA; 2-Methylbutyryl-CoA; Acrylyl-CoA; (2E)-Hexadecenoyl-CoA; trans-Octadec-2-enoyl-CoA; Hexanoyl-CoA; Clofibrate (PMID 10454501, 10753628, 10787442, 10922459, 10951268, 20671072, 20637823); Fenofibrate (PMID 10494028, 10799317, 11018525, 11342537, 11474486, 11752352, 10828060); Gemfibrozil (PMID 10494028, 12172398, 12244038, 12834305, 12935323); Bezafibrate (PMID 10909982, 10933891, 11172467, 11422732, 11519881, 18629356, 16511610, 11752352)

## Gene Ontology
Component: organelle; membrane-bounded organelle; intracellular membrane-bounded organelle; nucleus
Function: nucleic acid binding; sequence-specific dna binding transcription factor activity; steroid hormone receptor activity; ligand-dependent nuclear receptor activity; sequence-specific dna binding; cation binding; metal ion binding; binding; ion binding; transition metal ion binding; zinc ion binding; receptor activity; molecular transducer activity; signal transducer activity; dna binding
Process: biological regulation; regulation of biological process; regulation of metabolic process; regulation of macromolecule metabolic process; regulation of gene expression; regulation of transcription; regulation of transcription, dna-dependent

## References
PMID 14702039, PMID 10591208, PMID 9238002, PMID 11698662, PMID 15461802, PMID 10681503, PMID 11587644, PMID 7684926, PMID 7981125, PMID 8993548, PMID 18619963, PMID 19263263, PMID 12955147, PMID 11845213, PMID 17157019, PMID 17243659, PMID 19622862, PMID 19349176, PMID 19116277